Curated chemical-gene interactions, Comparative Toxicogenomics Database
Organism: Mus musculus

Effects on cell and tissue processes:
- the compound results in increased positive regulation of retinoic acid receptor signaling pathway, in Embryo, Mammalian, Fibroblasts, Cell Line (PMID 26820057)

Compound: AG 494 (MeSH C107502)
